Valine, leucine and isoleucine degradation in Plasmodium berghei
Subsystem of iAM_Pb448, a genome-scale metabolic model of Plasmodium berghei. It holds 2 reactions and 2 genes.
The model file names no subsystems; reactions are grouped by the subsystem or pathway that their identifiers have in BiGG, VMH, KEGG or MetaCyc, so a group may be only a fragment of its pathway.

reaction | equation | compartment | EC | gene rule | PMID
3-hydroxyacyl-CoA dehydratase (3-hydroxyisobutyryl-CoA) (mitochondria) | 2-Methylprop-2-enoyl-CoA + H2O → (S)-3-Hydroxyisobutyryl-CoA | cytosol | 4.2.1.17 | PBANKA_050150 or PBANKA_101930 | -
2 Methylprop 2 enoyl CoA  2 Methylbut 2 enoyl CoA | Trans-2-Methylbut-2-enoyl-CoA + H2O → (S)-3-Hydroxy-2-methylbutyryl-CoA | cytosol | 4.2.1.17 | PBANKA_101930 or PBANKA_050150 | -

Genes: PBANKA_050150, PBANKA_101930